HLA-A: pathway-derived functional interactions
Reactome functional interaction network. Organism: Homo sapiens.

HLA-A acts on [activation, same reaction] GRAP2, LAT, LCP2, VAV1.
HLA-A acts on [activation] CSK, IL2, IL2RA, IL2RB, IL2RG, JUN, PAG1, PRKCQ, PTPN11, PTPN6, SHC1.
HLA-A acts on and is acted on by [activation, same reaction] CD28, CD80, CD86.
HLA-A acts on and is acted on by [catalysis, same complex, shared input] RPS27A, UBA52, UBB, UBC, UBE2J2.
HLA-A acts on and is inhibited (-) by [activation, inhibition] IL12A, IL12B, IL12RB1, IL12RB2, JAK2, TYK2.
HLA-A inhibits (-) and is acted on by [catalysis, inhibition, same complex, shared input] SAR1B, SEC23A, SEC24A, SEC24B, SEC24C, SEC24D.
HLA-A is acted on by [catalysis, same complex, shared input] SEC13, SEC31A.
HLA-A is functionally linked, without direction, to [same complex, same reaction, shared input] ATG14, BECN1, PIK3C3, PIK3R4.
HLA-A is functionally linked, without direction, to [same complex, shared input] AP1B1, AP1G1, AP1M1, AP1M2, AP1S1, AP1S2, AP1S3, B2M, CALR, CANX, CBL, CD247, CD3D, CD3E, CD3G, CD8A, CD8B, DERL1, FYN, KIR3DL2, KLRC1, KLRC3, KLRC4, KLRD1, LCK, NKG2C, PACS1, PDIA3, SELENOS, TAP1, TAP2, TAPBP, TMEM129, TRAC, TRAV19, TRAV29DV5, TRAV3, TRAV8-4, TRB, TRBC1, TRBV12-3, TRBV7-9, VCP, ZAP70.
HLA-A is functionally linked, without direction, to [same complex] LNPEP.
HLA-A is functionally linked, without direction, to [same reaction] MAPK8.
HLA-A is functionally linked, without direction, to [shared input] HLA-B, HLA-C, HLA-E, HLA-F, HLA-G, HLA-H, SNAP23, VAMP3, VAMP8.